ITSN2: pathway-derived functional interactions
Reactome functional interaction network. Organism: Homo sapiens.

ITSN2 acts on [activation] CDC42.
ITSN2 is functionally linked, without direction, to [same complex, shared input] RHOU.